RHEA:57076: 3-oxoisoapionate-4-phosphate transcarboxylase/hydrolase

Enzyme classification: EC 3.7.1.28, 3-oxoisoapionate-4-phosphate transcarboxylase/hydrolase
Equation: 3-oxoisoapionate 4-phosphate + H2O = (2R)-3-phosphoglycerate + glycolate + H(+)
Left side:
- 3-oxoisoapionate 4-phosphate [3-oxoisoapionate 4-phosphate(3−)]: CHEBI:141357; formula C5H6O9P, charge -3; SMILES O=C([O-])C(O)(CO)C(=O)COP(=O)([O-])[O-]
- H2O [water]: CHEBI:15377; formula H2O, charge 0; SMILES O
Right side:
- (2R)-3-phosphoglycerate [3-phosphonato-D-glycerate(3−)]: CHEBI:58272; formula C3H4O7P, charge -3; SMILES O=C([O-])[C@H](O)COP(=O)([O-])[O-]
- glycolate: CHEBI:29805; formula C2H3O3, charge -1; SMILES O=C([O-])CO
- H(+) [hydron]: CHEBI:15378; formula H, charge 1; SMILES [H+]
Reaction SMILES (left to right): O=C([O-])C(O)(CO)C(=O)COP(=O)([O-])[O-].[H]O[H]>>O=C([O-])[C@H](O)COP(=O)([O-])[O-].O=C([O-])CO.[H+]
Status: approved, chemically balanced.
Cross-references: MetaCyc RXN-20936; KEGG R12802

Enzymes curated in Swiss-Prot (1 proteins, 1 organisms):
- Xanthobacter versatilis: oiaT, 3-oxo-isoapionate-4-phosphate transcarboxylase/hydrolase (A7IJG7; experimental; PMID:29867142)

Literature: PMID:29867142
